Reaction: 3-amino-2-oxopropyl phosphate = 4-(phosphooxy)-L-threonine + NAD(+)
Not balanced or not checked.
Compounds:
- 3-amino-2-oxopropyl phosphate (MNXM1213; chebi:57279), C3H7NO5P, charge -1, SMILES [NH3+]CC(=O)COP(=O)([O-])[O-]
- 4-(phosphooxy)-L-threonine (MNXM759; chebi:58452), C4H8NO7P, charge -2, SMILES [NH3+][C@H](C(=O)[O-])[C@H](O)COP(=O)([O-])[O-]
- NAD(+) (MNXM8; chebi:57540), C21H26N7O14P2, charge -1, SMILES NC(=O)C1=CC=C[N+]([C@@H]2O[C@H](COP(=O)([O-])OP(=O)([O-])OC[C@H]3O[C@@H](N4C=NC5=C4N=CN=C5N)[C@H](O)[C@@H]3O)[C@@H](O)[C@H]2O)=C1

The same reaction in each source database:
- ModelSEED: NAD + 4-(Phosphonooxy)-threonine = 3-Amino-2-oxopropyl phosphate

Names: 4- (phosphohydroxy)-l-threonine dehydrogenase; PDXA-RXN

Source identifiers: ModelSEED rxn12223
MetaNetX MNXR136819
